NrtR regulon
Vibrio harveyi ATCC BAA-1116, RegPrecise 3

Biological process: NAD biosynthesis
Effector: Adenosine diphosphate ribose
Regulator family: NrtR
Regulator locus tag: VIBHAR_06576
Regulog: NrtR - Vibrionales
Regulator type: Transcription factor
Regulation mode: repressor
Size: 3 genes in 2 operons
Method: comparative genomics reconstruction; positions are relative to the first gene's start codon

Regulated operons:
- pncB. Site: TTAGTAACAAAAGTTGACAAA at -196 (score 6.2). Genes: pncB (VIBHAR_06575): Nicotinate phosphoribosyltransferase (EC 2.4.2.11).
- nrtR-pncA. Site: TTTGTCAACTTTTGTTACTAA at -215 (score 6.2). Genes: nrtR (VIBHAR_06576): Nudix-related transcriptional regulator NrtR; pncA (VIBHAR_06577): Nicotinamidase (EC 3.5.1.19).
